A compound

Properties:
  Formula: C21H22N2O3
  Exact mass: 350.1630
  Mol weight: 350.41

Reactions:
  Rhazimol + NADP+ <=> this compound + NADPH + H+ (R13377, EC 1.1.1.440)
  (19E)-Geissoschizine + [Reduced NADPH---hemoprotein reductase] + Oxygen <=> this compound + [Oxidized NADPH---hemoprotein reductase] + 2 H2O (R13378, EC 1.14.14.187)

Pathways:
  Indole alkaloid biosynthesis (map00901)
  Biosynthesis of secondary metabolites (map01110)

The compound described above: Rhazimal
KEGG compound C22893

Cross-references:
  PubChem: 500141068
